Alpha-ribazole biosynthesis in Pseudomonas putida (strain GB-1)

Class: Nucleoside biosynthesis

Sub-pathway: alpha-ribazole from 5,6-dimethylbenzimidazole
Step 1 of 2: Nicotinate-nucleotide--dimethylbenzimidazole phosphoribosyltransferase, gene cobT (PputGB1_1278), UniProt B0KT67, EC 2.4.2.21
  5,6-dimethylbenzimidazole + nicotinate beta-D-ribonucleotide = alpha-ribazole 5'-phosphate + nicotinate + H(+) [RHEA:11196]
  Evidence for the pathway: by sequence model
